MNXR112961: plastocyanin:ferredoxin oxidoreductase (light-dependent)

Reaction: hn + an oxidized ferredoxin [iron-sulfur] cluster + a reduced plastocyanin = a reduced ferredoxin [iron-sulfur] cluster + an oxidized plastocyanin
Not balanced or not checked.
EC numbers: 1.97.1.12 (photosystem I)

The same reaction in each source database:
- KEGG R09542 (plastocyanin:ferredoxin oxidoreductase (light-dependent)): Reduced plastocyanin + Oxidized ferredoxin + hn <=> Oxidized plastocyanin + Reduced ferredoxin
- ModelSEED rxn16384 (plastocyanin:ferredoxin oxidoreductase (light-dependent); R09542): Oxidizedferredoxin + hn + Reduced plastocyanin = Reducedferredoxin + Oxidized plastocyanin
